alpha-Maltose (cpd00665) in ModelSEED biochemistry

formula C12H22O11, charge 0, mass 342.0; SMILES OC[C@H]1O[C@H](O[C@H]2[C@H](O)[C@@H](O)[C@@H](O)O[C@@H]2CO)[C@H](O)[C@@H](O)[C@@H]1O; InChIKey GUBGYTABKSRVRQ-ASMJPISFSA-N

Synonyms: 4-O-alpha-D-glucopyranosyl-alpha-D-glucopyranose; Glca1-4Glca; Glcalpha1-4Glca; Glcalpha1-4Glcalpha; alpha-D-Glcp-(1->4)-alpha-D-Glcp; alpha-D-glucopyranosyl-(1->4)-alpha-D-glucopyranose; alpha-Malt sugar

KEGG C00897; MetaCyc ALPHA-MALTOSE; ChEBI 18167

Formed in:
- H2O + 2 Glucose-1-phosphate <=> 2 Phosphate + alpha-Maltose (rxn15102, EC 2.4.1.139)
- H2O + Starch <=> alpha-Maltose + Maltodextrin (rxn15299, EC 3.2.1.2)
- Amylose + alpha-D-Glucose <=> alpha-Maltose (rxn15533, EC 2.4.1.25)
- H2O + Starch <=> alpha-Maltose (rxn17913, EC 3.2.1.133)
- H2O [inside] + ATP [inside] + alpha-Maltose [outside] => ADP [inside] + Phosphate [inside] + H+ [inside] + alpha-Maltose [inside] (rxn18483, EC 3.6.3.18)
- H2O => alpha-Maltose (rxn23745, EC 3.2.1.2)
- alpha-Maltose [outside] <=> alpha-Maltose [inside] (rxn28571)
- H+ [outside] + alpha-Maltose [outside] <=> H+ [inside] + alpha-Maltose [inside] (rxn29542)
- H2O + 2 Amylose <=> alpha-Maltose (rxn30797)
- H2O + Starch <=> alpha-Maltose (rxn31231, EC 3.2.1.2)
Consumed in:
- alpha-Maltose <=> Maltose (rxn05067, EC 5.1.3.21)
- H2O + alpha-Maltose <=> 2 alpha-D-Glucose (rxn15010, EC 3.2.1.20)
- Acetyl-CoA + alpha-Maltose <=> CoA + Acetyl-maltose (rxn15223, EC 2.3.1.79)
- alpha-Maltose <=> TRHL (rxn15225, EC 5.4.99.16)
- alpha-Maltose + Protein N-pros-phosphohistidine <=> maltose-6-phosphate + Protein histidine (rxn15448, EC 2.7.1.69)
- ATP + alpha-Maltose <=> ADP + H+ + alpha-Maltose 1-phosphate (rxn16791, EC 2.7.1.175)
- alpha-Maltose <=> D-Glucose + Amylose (rxn31468)
- alpha-Maltose <=> Amylose + C00293 (rxn31696, EC 2.4.1.25)
- H+ [inside] + alpha-Maltose [outside] + PTSH-PHOSPHORYLATED [inside] <=> maltose-6-phosphate [inside] + Protein-Histidines [inside] (rxn44248)